Automatic matches of the figure's words to Homo sapiens gene names (unchecked): CYP11A1, CYP17A1, HSD17B2, HSD17B3, AKR1C3, HSD3B1, SRD5A1, AKR1C2, AKR1C1, CYP7B1, UGT2B15
Automatic matches of the figure's words to Mus musculus gene names (unchecked): Cyp11a1, Cyp17a1, Hsd17b2, Hsd17b3, Hsd3b1, Srd5a1, Cyp7b1

Caption: Androgen synthesis pathway. Reproduced with permission from Clinical Cancer Research []
Paper: Targeting molecular resistance in castration-resistant prostate cancer. Thenappan Chandrasekar, et al. BMC Med. 2015;13:206. PMC4556222, F2
Pathway figure: Androgen synthesis pathway
